xanthine and xanthosine salvage

Organisms with evidence: Escherichia coli K-12 substr. MG1655
Source: MetaCyc

Steps:
1. xanthosine + phosphate <=> xanthine + α-D-ribose-1-phosphate (EC 2.4.2.1; XANTHOSINEPHOSPHORY-RXN)
   enzyme: xanthosine phosphorylase [Escherichia coli], encoded by xapA (b2407), ppnP (b0391); located in cytosol
   enzyme: xanthosine phosphorylase [Homo sapiens], encoded by PNP (P00491)
   enzyme: purine nucleoside phosphorylase, gene not recorded (protein purine nucloside phosphorylase)
2. xanthine + 5-phospho-α-D-ribose 1-diphosphate => XMP + diphosphate (EC 2.4.2.22; XANPRIBOSYLTRAN-RXN)
   enzyme: xanthine phosphoribosyltransferase [Escherichia coli], encoded by gpt (b0238); cofactors: Mg2+; inhibited by IMP, azaguanine, GMP, XMP, thioguanine; located in inner membrane (sensu Gram-negative Bacteria), cytosol

Genes (4): xapA, PNP, ppnP, gpt

Identifier: SALVPURINE2-PWY
Pathway class: Purine Nucleotide Salvage
Expected taxonomic range: Archaea; Bacteria; Eukaryota
References: PMID 15808857, 3886014, 6305942, 7559336

Summary:
General Background

Purine bases consist of a six-membered and a five-membered nitrogen-containing rings fused together. There are four purine bases, namely adenine, guanine, hypoxanthine and xanthine. Purine nucleotides may be synthesized de novo from simpler precursors, or they may be derived from exogenous purine nucleosides and bases by the salvage pathways.

In Escherichia coli, the salvage pathways collect exogenous, preformed bases and nucleosides for nucleotide synthesis, reutilize bases and nucleosides produced endogenously from nucleotide turnover, and make available the pentose moieties of exogenous nucleosides as sources of carbon. When free bases or nucleosides present in the growth medium are salvaged, the contribution from the de novo pathways to nucleotide synthesis is greatly suppressed.

About This Pathway

Xanthosine is converted to xanthine by xanthosine phosphorylase, one of the two purine nucleoside phosphorylases (PNPs) in Escherichia coli, encoded by the xapA gene [PMID 7559336, 15808857]. This enzyme does not cleave or synthesize adenosine and deoxyadenosine but catalyzes the phosphorolysis of xanthosine, inosine and guanosine with comparable efficiency.

Xanthine is converted to XMP by xanthine-guanine phosphoribosyltransferase, a purine salvage enzyme which converts either xanthine or guanine to XMP or GMP, respectively [PMID 6305942, 3886014].
